Subunit: S100A4
Organism: Homo sapiens

Complexes listed under this subunit:
S100A4 x2 [PDB; PDB:7psp, PDB:2q91, PDB:4hsz, PDB:3c1v, PDB:3m0w, PDB:7psq, PDB:2mrd, PDB:1m31]